Mia2 (MGI:MGI:2159614)
GO-CAM causal activity model. Organism: Mus musculus.

Annotated activities:
- Mia2 acts causally upstream of or within cholesterol homeostasis [PMID 21807889]
- Mia2 acts causally upstream of or within triglyceride homeostasis (occurs in plasma) [PMID 21807889]
Other statements:
- Mia2 (located in endoplasmic reticulum exit site) [GO_REF:0000008]